Suppression of the GTPase-activating protein RGS10 increases Rheb-GTP and mTOR signaling in ovarian cancer cells
Suppression of the GTPase-activating protein RGS10 increases Rheb-GTP and mTOR signaling in ovarian cancer cells. Molly K. Altman, et al. Cancer Lett. ;369(1):175-183. PMC4654121, F6

A G protein-coupled receptor initiates a signaling cascade upon activation at the cell surface. The signal is transmitted through the G proteins to initiate ERK/MAPK and PI3K/Akt/mTOR, in the case of growth factor signaling. Activation affects the inhibition of the TSC1/TSC2 complex, which regulates Rheb activation. Rheb-GTP relieves mTORC1 inhibition. Phosphorylated mTOR phosphorylates 4E-BP1, which regulates cell growth and nascent protein synthesis. We propose that RGS10 binds and accelerates the hydrolysis of GTP from Rheb, which is especially apparent under low nutrient conditions and minimized upon treatment with the lipid growth factor, lysophosphatidic acid. The data shown herein supports this since RGS10 suppression increases the amount of Rheb-GTP in agonist-free cell systems as well as increasing the phosphorylation of 4E-BP1 and mTOR. RGS10 is depicted in green with a dashed line.

Text mining of the figure suggests these Homo sapiens genes: TSC2, TSC1, RGS10, RHEB, MTOR, EIF4E
